pederin biosynthetic gene cluster from unidentified unclassified sequences. (MIBiG BGC0001109)

Organism: unidentified unclassified sequences. (NCBI taxon 12908)
Biosynthetic class: NRPS, Type I; PKS
Locus: DD161836.1
Annotation: completeness unknown, quality questionable.

Compounds
pederin: C25H45NO9, 503.3094 Da; SMILES C[C@H]1[C@H](O[C@](CC1=C)([C@@H](C(=O)N[C@H]([C@@H]2C[C@H](C([C@H](O2)C[C@@H](COC)OC)(C)C)O)OC)O)OC)C; database ids pubchem:5381287, npatlas:NPA020381

Genes, in cluster order
ctg1_orf1 (69 aa, + strand)
ctg1_orf2 (2 aa, + strand)
ctg1_orf3 (27 aa, + strand)
ctg1_orf4 (364 aa, + strand). predicted role: biosynthetic; domain order PKS_AT
ctg1_orf5 (273 aa, + strand). predicted role: biosynthetic, additional; domain order oMT
ctg1_orf6 (8601 aa, + strand). predicted role: biosynthetic; domain order PKS_KS(Trans-AT-KS) - Trans-AT_docking - PP-binding - Condensation_LCL - AMP-binding - PCP - PKS_KS(Trans-AT-KS) - Trans-AT_docking - PKS_KR - PKS_PP - PKS_KS(Trans-AT-KS) - Trans-AT_docking - PKS_KR - cMT - PKS_PP - PKS_KS(Trans-AT-KS) - Trans-AT_docking - PKS_DH2 - PS - PKS_KR - PKS_PP - PKS_KS(Trans-AT-KS) - Trans-AT_docking - PKS_KR - PP-binding - PKS_KS(Trans-AT-KS) - Trans-AT_docking
ctg1_orf7 (433 aa, + strand). predicted role: biosynthetic, additional; domains FMO-like, Pyr_redox_2
ctg1_orf8 (6266 aa, + strand). predicted role: biosynthetic; domain order PP-binding - PKS_KS(Trans-AT-KS) - Trans-AT_docking - PKS_DH2 - PKS_KR - PKS_PP - PKS_KS(Trans-AT-KS) - PP-binding - Trans-AT_docking - PKS_DH2 - PP-binding - PKS_KS(Trans-AT-KS) - Trans-AT_docking - PKS_KR - PP-binding - PKS_KS(Trans-AT-KS) - Trans-AT_docking - PKS_PP - Condensation_LCL - AMP-binding - PCP - Thioesterase
ctg1_orf9 (62 aa, + strand)

References: patent JP2005509435A